Curated chemical-gene interactions, Comparative Toxicogenomics Database
Organism: Rattus norvegicus

Interactions in context:
- the compound inhibits the reaction [Kainic Acid results in decreased activity of ACO2 protein] (PMID 11520895)
- the compound inhibits the reaction [Pilocarpine results in increased expression of BDNF mRNA alternative form] (PMID 15183516)
- the compound inhibits the reaction [alpha-Amino-3-hydroxy-5-methyl-4-isoxazolepropionic Acid inhibits the reaction [Phencyclidine results in increased activity of CASP3 protein]] (PMID 24995437)
- the compound inhibits the reaction [Capsaicin results in increased expression of FOS] (PMID 10401552)
- the compound inhibits the reaction [diphenylditelluride results in decreased phosphorylation of GFAP protein] (PMID 21863293)
- the compound results in increased expression of and results in increased localization of GRIA1 protein (PMID 19674091)
- the compound results in increased expression of and results in increased localization of GRIA2 protein (PMID 19674091)
- the compound inhibits the reaction [Capsaicin results in increased phosphorylation of MAPK1 protein] (PMID 15385614)
- the compound inhibits the reaction [Capsaicin results in increased phosphorylation of MAPK3 protein] (PMID 15385614)
- the compound inhibits the reaction [diphenylditelluride results in decreased phosphorylation of NEFL protein] (PMID 21863293)
- the compound inhibits the reaction [N-Methylaspartate results in decreased expression of NEFL mRNA] (PMID 31969611)
- the compound inhibits the reaction [Rotenone results in decreased expression of NEFL mRNA] (PMID 31969611)
- the compound inhibits the reaction [diphenylditelluride results in decreased phosphorylation of NEFM protein] (PMID 21863293)
- the compound inhibits the reaction [SCT protein results in increased secretion of gamma-Aminobutyric Acid] (PMID 15963647)
- the compound inhibits the reaction [L 703606 results in increased activity of TAC1 protein] (PMID 14985054)
- the compound inhibits the reaction [diphenylditelluride results in decreased phosphorylation of VIM protein] (PMID 21863293)

Effects on cell and tissue processes:
- the compound inhibits the reaction [alpha-Amino-3-hydroxy-5-methyl-4-isoxazolepropionic Acid inhibits the reaction [Phencyclidine results in increased apoptotic process]], in Brain (PMID 24995437)
- the compound inhibits the reaction [Glutamic Acid results in increased calcium ion import], in Hippocampus, Neurons, Cells, Cultured, Intracellular Space (PMID 30707916)
- the compound inhibits the reaction [Glycine results in increased cell surface receptor signaling pathway], in Cerebral Cortex, Cell Membrane (PMID 30769291)
- the compound inhibits the reaction [adenophostin A analog results in increased chemical synaptic transmission], in CA1 Region, Hippocampal, Neurons (PMID 15857686)
- the compound results in decreased chemical synaptic transmission, in Amygdala (PMID 19712089)
- the compound results in decreased excitatory postsynaptic potential, in Corpus Striatum, Neurons (PMID 8105549)
- the compound results in decreased monoatomic ion transport, in Spinal Cord, Neurons, Cells, Cultured (PMID 8884763)
- the compound results in decreased monoatomic ion transport, in Hippocampus, Neurons, Cells, Cultured (PMID 8884763)
- the compound results in decreased monoatomic ion transport, in Hypothalamus, Neurons, Cells, Cultured (PMID 8884763)
- the compound results in decreased monoatomic ion transport, in Olfactory Bulb, Neurons, Cells, Cultured (PMID 8884763)
- the compound inhibits the reaction [Glutamic Acid results in increased positive regulation of membrane depolarization], in Cerebellar Cortex, Neurons (PMID 30769291)
- the compound inhibits the reaction [Potassium Chloride results in increased positive regulation of membrane depolarization], in Cerebellar Cortex, Neurons (PMID 30769291)
- the compound inhibits the reaction [Oxidopamine results in increased positive regulation of neuron death], in Pars Compacta, Dopaminergic Neurons (PMID 34958835)
- the compound inhibits the reaction [Sodium deficiency promotes the reaction [domoic acid results in increased positive regulation of neuron death]], in Cerebellar Cortex, Neurons, Cells, Cultured (PMID 29029261)
- the compound affects regulation of synaptic activity, in Embryo, Mammalian, Spinal Cord (PMID 32410961)
- the compound affects the reaction [gadolinium chloride affects regulation of synaptic activity], in Embryo, Mammalian, Spinal Cord (PMID 32410961)
- [the compound co-treated with 2-Amino-5-phosphonovalerate] inhibits the reaction [Glutamic Acid results in increased synaptic transmission, glutamatergic], in Spinal Cord, Neurons, Cells, Cultured (PMID 39608576)
- [the compound co-treated with 2-Amino-5-phosphonovalerate] inhibits the reaction [sodium cyanate results in increased synaptic transmission, glutamatergic], in Spinal Cord, Neurons, Cells, Cultured (PMID 39608576)
- the compound inhibits the reaction [Hydrogen Peroxide results in decreased zinc ion homeostasis], in Pars Compacta (PMID 34958835)
- the compound inhibits the reaction [[Hydrogen Peroxide results in decreased zinc ion homeostasis] which results in increased abundance of Zinc], in Pars Compacta (PMID 34958835)
- the compound inhibits the reaction [Oxidopamine results in decreased zinc ion homeostasis], in Pars Compacta (PMID 34958835)
- the compound inhibits the reaction [[Oxidopamine results in decreased zinc ion homeostasis] which results in increased abundance of Zinc], in Pars Compacta (PMID 34958835)

Compound: 6-Cyano-7-nitroquinoxaline-2,3-dione (MeSH D018750)
